UMP biosynthesis via salvage pathway in Burkholderia thailandensis (strain ATCC 700388 / DSM 13276 / CCUG 48851 / CIP 106301 / E264)

Class: Pyrimidine metabolism

Sub-pathway: UMP from uracil
Step 1 of 1: Uracil phosphoribosyltransferase, gene upp (BTH_I1016), UniProt Q2SZS9, EC 2.4.2.9
  UMP + diphosphate = 5-phospho-alpha-D-ribose 1-diphosphate + uracil [RHEA:13017]
  Cofactors: Mg(2+)
  Regulation: Allosterically activated by GTP.
  Evidence for the pathway: by sequence model
